Regulated entity: LAMTOR
Type: complex
Organism: Homo sapiens
Identifier: SIGNOR-C26
Members: LAMTOR5, LAMTOR4, LAMTOR1, LAMTOR3, LAMTOR2

Curated causal relations that act on it:
- AminoAcids (stimulus) up-regulates LAMTOR (complex) (indirect); target in mTORC1.
  Evidence (PMID 20381137; Homo sapiens, HEK-293 cell): The trimeric Ragulator complex, which comprises the p18, p14, and MP1 proteins, anchors the Rag GTPases to the lysosome, and, like the Rags, is necessary for mTORC1 activation by amino acids
- LAMTOR1 (Ragulator complex protein LAMTOR1) is a component of LAMTOR (complex).
  Evidence (PMID 20381137; Homo sapiens): Mammals express four rag proteinsRaga, ragb, ragc, and ragdthat form heterodimers consisting of raga or ragb with ragc or ragd. Raga and ragb, like ragc and ragd, are highly similar to each other and are functionally redundant
- LAMTOR2 (Ragulator complex protein LAMTOR2) is a component of LAMTOR (complex).
  Evidence (PMID 20381137; Homo sapiens): Mammals express four rag proteinsRaga, ragb, ragc, and ragdthat form heterodimers consisting of raga or ragb with ragc or ragd. Raga and ragb, like ragc and ragd, are highly similar to each other and are functionally redundant
- LAMTOR3 (Ragulator complex protein LAMTOR3) is a component of LAMTOR (complex).
  Evidence (PMID 20381137; Homo sapiens): Mammals express four rag proteinsRaga, ragb, ragc, and ragdthat form heterodimers consisting of raga or ragb with ragc or ragd. Raga and ragb, like ragc and ragd, are highly similar to each other and are functionally redundant
- LAMTOR4 (Ragulator complex protein LAMTOR4) is a component of LAMTOR (complex).
  Evidence (PMID 20381137; Homo sapiens): Mammals express four rag proteinsRaga, ragb, ragc, and ragdthat form heterodimers consisting of raga or ragb with ragc or ragd. Raga and ragb, like ragc and ragd, are highly similar to each other and are functionally redundant
- LAMTOR5 (Ragulator complex protein LAMTOR5) is a component of LAMTOR (complex).
  Evidence (PMID 20381137; Homo sapiens): Mammals express four rag proteinsRaga, ragb, ragc, and ragdthat form heterodimers consisting of raga or ragb with ragc or ragd. Raga and ragb, like ragc and ragd, are highly similar to each other and are functionally redundant